Cyclophosphamide
Phalangeridae, Comparative Toxicogenomics Database, MeSH D003520

Cyclophosphamide analog results in decreased expression of protein:
- SLC34A1 (PMID 17003823)

Interactions in context:
- Cyclophosphamide analog inhibits the reaction [SLC34A1 protein results in increased transport of Phosphates] (PMID 17003823)
